cholesterol biosynthesis II (via 24,25-dihydrolanosterol)

Source: MetaCyc pathway diagram

Processes:
1. NAD(P)H + H+ + 2 (2E,6E)-farnesyl diphosphate => 2 diphosphate + squalene + NAD(P)+
   catalysed by: lycopaoctaene synthase; squalene synthase; SQS [endoplasmic reticulum]; squalene synthetase; SQS1 [endoplasmic reticulum]
2. a reduced [NADPH-hemoprotein reductase] + squalene + O2 => (3S)-2,3-epoxy-2,3-dihydrosqualene + an oxidized [NADPH-hemoprotein reductase] + H2O
   catalysed by: squalene monooxygenase (needs or is activated by FAD, NADPH) (inhibited by terbinafine); squalene monooxygenase; squalene monooxygenase [endoplasmic reticulum] (needs or is activated by FAD [endoplasmic reticulum]) (inhibited by tellurite [endoplasmic reticulum], selenite [endoplasmic reticulum]); squalene epoxidase
3. (3S)-2,3-epoxy-2,3-dihydrosqualene => lanosterol
   catalysed by: 2,3-oxidosqualene-lanosterol cyclase [mitochondrial membrane part]; lanosterol synthase [endoplasmic reticulum] (inhibited by Ro 48-8701 [endoplasmic reticulum]); Osc
4. H+ + lanosterol + NADPH => 24,25-dihydrolanosterol + NADP+
   catalysed by: 24-dehydrocholesterol reductase precursor
5. 24,25-dihydrolanosterol + NADPH + O2 + H+ => 4,4-dimethyl-14α-hydroxymethyl-5α-cholesta-8-en-3β-ol + H2O + NADP+
   catalysed by: CYPL1 [endoplasmic reticulum]
6. 4,4-dimethyl-14α-hydroxymethyl-5α-cholesta-8-en-3β-ol + NADPH + O2 + H+ => NADP+ + 2 H2O + 4,4-dimethyl-14α-formyl-5α-cholesta-8-en-3β-ol
   catalysed by: CYPL1 [endoplasmic reticulum]
7. NADPH + 4,4-dimethyl-14α-formyl-5α-cholesta-8-en-3β-ol + O2 => 4,4-dimethyl-5-α-cholesta-8,14-dien-3-β-ol + formate + NADP+ + H2O
   catalysed by: CYPL1 [endoplasmic reticulum]
8. H+ + 4,4-dimethyl-5-α-cholesta-8,14-dien-3-β-ol + NADPH => 4,4-dimethyl-5α-cholesta-8-en-3-β-ol + NADP+
   catalysed by: LMN2R [nuclear inner membrane]
9. 2 a ferrocytochrome b5 + O2 + 2 H+ + 4,4-dimethyl-5α-cholesta-8-en-3-β-ol => 2 a ferricytochrome b5 + 4α-hydroxymethyl-4β-methyl-5α-cholesta-8-en-3β-ol + H2O
   catalysed by: C-4 methyl sterol oxidase [endoplasmic reticulum membrane]
10. O2 + 2 a ferrocytochrome b5 + 2 H+ + 4α-hydroxymethyl-4β-methyl-5α-cholesta-8-en-3β-ol => 2 H2O + 2 a ferricytochrome b5 + 4α-formyl-4β-methyl-5α-cholesta-8-en-3β-ol
   catalysed by: C-4 methyl sterol oxidase [endoplasmic reticulum membrane]
11. 2 a ferrocytochrome b5 + 4α-formyl-4β-methyl-5α-cholesta-8-en-3β-ol + H+ + O2 => 2 a ferricytochrome b5 + 4α-carboxy-4β-methyl-5α-cholesta-8-en-3β-ol + H2O
   catalysed by: C-4 methyl sterol oxidase [endoplasmic reticulum membrane]
12. NADPH + H+ + 4α-methyl-5α-cholesta-8-en-3-one => 4α-methyl-cholesta-8-enol + NADP+
   catalysed by: 3-keto-steroid reductase [endoplasmic reticulum membrane]
13. O2 + 2 H+ + 2 a ferrocytochrome b5 + 4α-methyl-cholesta-8-enol => 4α-hydroxymethyl-5α-cholesta-8-en-3β-ol + 2 a ferricytochrome b5 + H2O
   catalysed by: C-4 methyl sterol oxidase [endoplasmic reticulum membrane]
14. 2 H+ + 4α-hydroxymethyl-5α-cholesta-8-en-3β-ol + O2 + 2 a ferrocytochrome b5 => 2 H2O + 2 a ferricytochrome b5 + 4α-formyl-5α-cholesta-8-en-3β-ol
   catalysed by: C-4 methyl sterol oxidase [endoplasmic reticulum membrane]
15. 4α-formyl-5α-cholesta-8-en-3β-ol + O2 + 2 a ferrocytochrome b5 + H+ => 2 a ferricytochrome b5 + 4α-carboxy-5α-cholesta-8-en-3β-ol + H2O
   catalysed by: C-4 methyl sterol oxidase [endoplasmic reticulum membrane]
16. 4α-carboxy-5α-cholesta-8-en-3β-ol + NAD(P)+ => 5α-cholesta-8-en-3-one + NAD(P)H + CO2
   catalysed by: H105e3
17. 5α-cholesta-8-en-3-one + H+ + NADPH => zymostenol + NADP+
   catalysed by: 3-keto-steroid reductase [endoplasmic reticulum membrane]
18. zymostenol => lathosterol
   catalysed by: 3-β-hydroxysteroid-Δ8-Δ7-isomerase
19. lathosterol + O2 + 2 H+ + 2 a ferrocytochrome b5 => 2 H2O + 7-dehydrocholesterol + 2 a ferricytochrome b5
   catalysed by: lathosterol oxidase [endoplasmic reticulum membrane]
20. 7-dehydrocholesterol + H+ + NADPH => NADP+ + cholesterol
21. 4α-methyl-5α-cholesta-8-en-3-one + NAD(P)H + CO2 => NAD(P)+ + 4α-carboxy-4β-methyl-5α-cholesta-8-en-3β-ol
   catalysed by: H105e3

Identifier: PWY66-3
